MNXR115318: mannosyl-oligosaccharide glucosidase

Reaction: beta-D-glucose (MNXM1364060) + N(4)-(alpha-D-Glc-(1->3)-alpha-D-Glc-(1->3)-alpha-D-Man-(1->2)-alpha-D-Man-(1->2)-alpha-D-Man-(1->3)-[alpha-D-Man-(1->2)-alpha-D-Man-(1->3)-[alpha-D-Man-(1->2)-alpha-D-Man-(1->6)]-alpha-D-Man-(1->6)]-beta-D-Man-(1->4)-beta-D-GlcNAc-(1->4)-beta-D-GlcNAc)-L-Asn residue (MNXM63408) = Glc3Man9(GlcNAc)2-[protein] (MNXM148767) + H2O (WATER)
Mass and charge balanced.
Compounds:
- beta-D-glucose (MNXM1364060; chebi:15903), C6H12O6, charge 0, SMILES OC[C@H]1O[C@@H](O)[C@H](O)[C@@H](O)[C@@H]1O
- N(4)-(alpha-D-Glc-(1->3)-alpha-D-Glc-(1->3)-alpha-D-Man-(1->2)-alpha-D-Man-(1->2)-alpha-D-Man-(1->3)-[alpha-D-Man-(1->2)-alpha-D-Man-(1->3)-[alpha-D-Man-(1->2)-alpha-D-Man-(1->6)]-alpha-D-Man-(1->6)]-beta-D-Man-(1->4)-beta-D-GlcNAc-(1->4)-beta-D-GlcNAc)-L-Asn residue (MNXM63408; chebi:59082), C86H142N4O67*2, charge 0, SMILES [*]N[C@@H](CC(=O)N[C@@H]1O[C@H](CO)[C@@H](O[C@@H]2O[C@H](CO)[C@@H](O[C@@H]3O[C@H](CO[C@H]4O[C@H](CO[C@H]5O[C@H](CO)[C@@H](O)[C@H](O)[C@@H]5O[C@H]5O[C@H](CO)[C@@H](O)[C@H](O)[C@@H]5O)[C@@H](O)[C@H](O[C@H]5O[C@H](CO)[C@@H](O)[C@H](O)[C@@H]5O[C@H]5O[C@H](CO)[C@@H](O)[C@H](O)[C@@H]5O)[C@@H]4O)[C@@H](O)[C@H](O[C@H]4O[C@H](CO)[C@@H](O)[C@H](O)[C@@H]4O[C@H]4O[C@H](CO)[C@@H](O)[C@H](O)[C@@H]4O[C@H]4O[C@H](CO)[C@@H](O)[C@H](O[C@H]5O[C@H](CO)[C@@H](O)[C@H](O[C@H]6O[C@H](CO)[C@@H](O)[C@H](O)[C@H]6O)[C@H]5O)[C@@H]4O)[C@@H]3O)[C@H](O)[C@H]2NC(C)=O)[C@H](O)[C@H]1NC(C)=O)C([*])=O
- Glc3Man9(GlcNAc)2-[protein] (MNXM148767; metacycM:CPD-18077), C92H152N4O72*2, charge 0, SMILES [*]N[C@@H](CC(=O)N[C@@H]1O[C@H](CO)[C@@H](O[C@@H]2O[C@H](CO)[C@@H](O[C@@H]3O[C@H](CO[C@H]4O[C@H](CO[C@H]5O[C@H](CO)[C@@H](O)[C@H](O)[C@@H]5O[C@H]5O[C@H](CO)[C@@H](O)[C@H](O)[C@@H]5O)[C@@H](O)[C@H](O[C@H]5O[C@H](CO)[C@@H](O)[C@H](O)[C@@H]5O[C@H]5O[C@H](CO)[C@@H](O)[C@H](O)[C@@H]5O)[C@@H]4O)[C@@H](O)[C@H](O[C@H]4O[C@H](CO)[C@@H](O)[C@H](O)[C@@H]4O[C@H]4O[C@H](CO)[C@@H](O)[C@H](O)[C@@H]4O[C@H]4O[C@H](CO)[C@@H](O)[C@H](O[C@H]5O[C@H](CO)[C@@H](O)[C@H](O[C@H]6O[C@H](CO)[C@@H](O)[C@H](O)[C@H]6O[C@H]6O[C@H](CO)[C@@H](O)[C@H](O)[C@H]6O)[C@H]5O)[C@@H]4O)[C@@H]3O)[C@H](O)[C@H]2NC(C)=O)[C@H](O)[C@H]1NC(C)=O)C([*])=O
- H2O (WATER; mnx:WATER), H2O, charge 0, SMILES [H]O[H]
EC numbers: 3.2.1.106 (mannosyl-oligosaccharide glucosidase)

The same reaction in each source database:
- MetaCyc 3.2.1.106-RXN: Glc3Man9(GlcNAc)2-[protein] + H2O => Glc2Man9(GlcNAc)2-[protein] + beta-D-glucopyranose
- ModelSEED rxn42227: H2O + CPD-18077 = beta-D-Glucose + Glc2Man9GlcNAc2-proteins
